danofloxacin
Oryctolagus cuniculus, Comparative Toxicogenomics Database, MeSH C068581

Interactions in context:
- danofloxacin inhibits the reaction [ABCG2 protein results in increased export of bisbenzimide ethoxide trihydrochloride] (PMID 26907376)
